Glycolysis in Blochmanniella pennsylvanica (strain BPEN)

Class: Carbohydrate degradation

Sub-pathway: D-glyceraldehyde 3-phosphate and glycerone phosphate from D-glucose
Step 2 of 4: Glucose-6-phosphate isomerase, gene pgi (BPEN_656), UniProt Q491V0, EC 5.3.1.9
  alpha-D-glucose 6-phosphate = beta-D-fructose 6-phosphate [RHEA:11816]
  Location: Cytoplasm
  Function: Catalyzes the reversible isomerization of glucose-6-phosphate to fructose-6-phosphate.
  Evidence for the pathway: by sequence model

Sub-pathway: D-glyceraldehyde 3-phosphate from glycerone phosphate
Step 1 of 1: Triosephosphate isomerase, gene tpiA (BPEN_623), UniProt Q491Y3, EC 5.3.1.1
  D-glyceraldehyde 3-phosphate = dihydroxyacetone phosphate [RHEA:18585]
  Location: Cytoplasm
  Evidence for the pathway: by sequence model

Sub-pathway: pyruvate from D-glyceraldehyde 3-phosphate
Step 2 of 5: Phosphoglycerate kinase, gene pgk (BPEN_261), UniProt Q493F0, EC 2.7.2.3
  (2R)-3-phosphoglycerate + ATP = (2R)-3-phospho-glyceroyl phosphate + ADP [RHEA:14801]
  Location: Cytoplasm
  Evidence for the pathway: by sequence model
Step 3 of 5: 2,3-bisphosphoglycerate-dependent phosphoglycerate mutase, gene gpmA (BPEN_352), UniProt Q492W5, EC 5.4.2.11
  (2R)-2-phosphoglycerate = (2R)-3-phosphoglycerate [RHEA:15901]
  Function: Catalyzes the interconversion of 2-phosphoglycerate and 3-phosphoglycerate.
  Evidence for the pathway: by sequence model
Step 4 of 5: Enolase, gene eno (BPEN_162), UniProt Q493N5, EC 4.2.1.11
  (2R)-2-phosphoglycerate = phosphoenolpyruvate + H2O [RHEA:10164]
  Cofactors: Mg(2+)
  Location: Cytoplasm. Secreted. Cell surface
  Evidence for the pathway: by sequence model
